Module: Strychnine biosynthesis, geissoschizine => strychnine
KEGG module M00980
Class: Pathway modules > Biosynthesis of other secondary metabolites > Biosynthesis of phytochemical compounds

## Reaction steps
1. (19E)-Geissoschizine => 3,17-Didehydrostemmadenine. (19E)-Geissoschizine + Oxygen + [Reduced NADPH---hemoprotein reductase] + H+ <=> 3,17-Didehydrostemmadenine + [Oxidized NADPH---hemoprotein reductase] + 2 H2O (R13342, EC 1.14.19.80); catalysed by (19E)-geissoschizine oxidase (GO, K27780).
2. 3,17-Didehydrostemmadenine => 17-Dehydropreakuammicine. 3,17-Didehydrostemmadenine <=> 17-Dehydropreakuammicine + H+ (R13329, EC 1.14.19.80); catalysed by (19E)-geissoschizine oxidase (GO, K27780).
3. 17-Dehydropreakuammicine => Norfluorocurarine. 17-Dehydropreakuammicine + H2O <=> Norfluorocurarine + Methanol + CO2 (R13330, EC 3.1.1.123); catalysed by dehydropreakuammicine esterase (NS, K27781).
4. Norfluorocurarine => 18-Hydroxynorfluorocurarine. Norfluorocurarine + [Reduced NADPH---hemoprotein reductase] + Oxygen <=> 18-Hydroxynorfluorocurarine + [Oxidized NADPH---hemoprotein reductase] + H2O (R13332, EC 1.14.14.188); catalysed by norfluorocurarine 18-hydroxylase (NO, K27782).
5. 18-Hydroxynorfluorocurarine => Wieland-Gumlich aldehyde. 18-Hydroxynorfluorocurarine + NADPH + H+ <=> Wieland-Gumlich aldehyde + NADP+ (R13333, EC 1.5.1.57); catalysed by 18-hydroxynorfluorocurarine reductase (WS, K27783).
6. Wieland-Gumlich aldehyde => Prestrychnine. Wieland-Gumlich aldehyde + Malonyl-CoA <=> Prestrychnine + CoA (R13334, EC 2.3.1.325); catalysed by 17,18-epoxy-17-hydroxycur-19-ene N-malonyltransferase (AT, K27784).
7. Prestrychnine => Strychnine. Prestrychnine <=> Strychnine + CO2 + H2O (R13336).

## Required orthologs, block by block
1. (19E)-geissoschizine oxidase (GO, K27780)
2. dehydropreakuammicine esterase (NS, K27781)
3. norfluorocurarine 18-hydroxylase (NO, K27782)
4. 18-hydroxynorfluorocurarine reductase (WS, K27783)
5. 17,18-epoxy-17-hydroxycur-19-ene N-malonyltransferase (AT, K27784)

## Logical definition
K27780 K27781 K27782 K27783 K27784

## Pathways
* Indole alkaloid biosynthesis (map00901)
* Metabolic pathways (map01100)
* Biosynthesis of secondary metabolites (map01110)

## References
* Hong B et al. Biosynthesis of strychnine. Nature 607:617-622 (2022) doi:10.1038/s41586-022-04950-4
